Drug: Ruclosporin (USAN/INN)
KEGG drug D10983

## Properties
- Formula: C68H122N12O14
- Exact mass: 1330.9203
- Mol weight: 1331.77

## Efficacy
- Immunosuppressant, Calcineurin inhibitor

## Pathways of the targets
- Natural killer cell mediated cytotoxicity (hsa04650)
- T cell receptor signaling pathway (hsa04660)

## Class
- Immunological agent
- DG03129 Calcineurin inhibitor
